Reaction class: C1a-C2a:S4a+*-*+O0:*-*
KEGG reaction class RC02556 (atom-type changes at the reaction centre, the different atoms and the matched atoms)

## Substrate-product pairs
* Formaldehyde / Methanesulfonic acid
* Formaldehyde / Dimethyl sulfone

## Reactions
* Methanesulfonic acid + Reduced FMN + Oxygen <=> FMN + Sulfite + H2O + Formaldehyde (R10206)
* Methanesulfonic acid + NADH + H+ + Oxygen <=> Formaldehyde + NAD+ + Sulfite + H2O (R09513)
* Dimethyl sulfone + 2 Reduced FMN + 2 Oxygen <=> Methanesulfonic acid + Formaldehyde + 2 FMN + 2 H2O (R10203)

## Orthologs
* FMN reductase [EC:1.5.1.38] (K00299)
* alkanesulfonate monooxygenase [EC:1.14.14.5 1.14.14.34] (K04091)
* toluene monooxygenase system ferredoxin subunit (K15762)
* toluene monooxygenase electron transfer component [EC:1.18.1.3] (K15765)
* methanesulfonate monooxygenase subunit alpha [EC:1.14.13.111] (K16968)
* methanesulfonate monooxygenase subunit beta [EC:1.14.13.111] (K16969)
* dimethylsulfone monooxygenase [EC:1.14.14.35] (K17228)
